iAM_Pv461: Glycine, serine and threonine metabolism
Organism: Plasmodium vivax Sal-1
2 reactions and 3 genes.
The model file names no subsystems; reactions are grouped by the subsystem or pathway that their identifiers have in BiGG, VMH, KEGG or MetaCyc, so a group may be only a fragment of its pathway.

1. Glycine hydroxymethyltransferase  reversible  mitochondrial (GHMT2rm), EC 2.1.2.1
   L-Serine + 5,6,7,8-Tetrahydrofolate <=> Glycine + H2O + 5,10-Methylenetetrahydrofolate  (mitochondria)
   Genes: PVX_100730 or PVX_117660

2. 5 aminolevulinate synthase (ALASm), EC 2.3.1.37
   Glycine + H+ + Succinyl-CoA => 5-Amino-4-oxopentanoate + CO2 + Coenzyme A  (mitochondria)
   Genes: PVX_101195

Genes: PVX_100730, PVX_117660, PVX_101195